L-histidine biosynthesis in Pyricularia oryzae (strain 70-15 / ATCC MYA-4617 / FGSC 8958) (Rice blast fungus) (Magnaporthe oryzae)

Class: Amino-acid biosynthesis

Sub-pathway: L-histidine from 5-phospho-alpha-D-ribose 1-diphosphate
Step 6 of 9: Imidazoleglycerol-phosphate dehydratase, gene PTH3, UniProt O42621, EC 4.2.1.19
  D-erythro-1-(imidazol-4-yl)glycerol 3-phosphate = 3-(imidazol-4-yl)-2-oxopropyl phosphate + H2O [RHEA:11040]
